Pathway figure: Anti–PD-1/PD-L1 therapy of human cancer: past, present, and future
Paper: Anti–PD-1/PD-L1 therapy of human cancer: past, present, and future. Lieping Chen, et al. J Clin Invest. 2015 Sep 1;125(9):3384-3391. PMC4588282, F1
Possible Homo sapiens genes, matched automatically to the figure's text: PDCD1, PDCD1LG2, RGMB, CD80, APCS, CD274

Caption: The PD pathway has at least 5 interacting molecules. PD-L1 and PD-L2, with different expression patterns, were identified as ligands of PD-1, and the interaction of PD-L1 or PD-L2 with PD-1 may induce T cell suppression. PD-L1 was found to interact with B7-1 (CD80) on activated T cells and inhibit T cell activity. PD-L2 has a second receptor, RGMb; initially, this interaction activates T cells, but it subsequently induces respiratory tolerance. PD-L1 on tumor cells can also act as a receptor, and the signal delivered from PD-1 on T cells can protect tumor cells from cytotoxic lysis.
